Regulog: PaaR - Rhodobacterales
Species: Rhodobacterales
Database: RegPrecise 3
Biological process: Phenylacetic acid degradation
Effector: Phenylacetyl-CoA
Regulator family: TetR
Regulator type: Transcription factor
Regulation mode: repressor
Genomes: Silicibacter TM1040 (6 genes); Silicibacter pomeroyi DSS-3 (7 genes); Roseobacter sp. MED193 (6 genes); Rhodobacterales bacterium HTCC2654 (6 genes); Paracoccus denitrificans PD1222 (21 genes)
Most common sites: ATAAACCGACCGGACGGTCAAT, ATTGACCGTCCGGTCGGTTTAT, ATTGACCAACCGTTCGGTTTAT, ATTGACCGACCGTTCGGTCGCG, ATAAACCGAACGGTTGGTCAAT, TTAAACCGACTGGTCGGTCAAT

Regulated gene orthologs, most conserved first:
- paaZ (Aldehyde dehydrogenase (EC 1.2.1.3), PaaZ): 5 of 5 genomes (TM1040_0437, SPO0735, MED193_17304, RB2654_06384, Pden_4804)
- paaX (Phenylacetic acid degradation operon negative regulatory protein paaX): 5 of 5 genomes (TM1040_0436, SPO0734, MED193_17299, RB2654_06389, Pden_4812)
- paaF (Enoyl-CoA hydratase (EC 4.2.1.17)): 5 of 5 genomes (TM1040_0438, SPO0740, MED193_17309, RB2654_06379, Pden_4799)
- paaY (thioesterase superfamily protein): 5 of 5 genomes (TM1040_0439, SPO0741, MED193_17314, RB2654_06374, Pden_4800)
- paaK (Phenylacetate-coenzyme A ligase (EC 6.2.1.30)): 5 of 5 genomes (TM1040_0440, SPO0742, MED193_17319, RB2654_06369, Pden_4801)
- paaR (Transcriptional regulator of phenylacetic acid degradation, TetR family): 5 of 5 genomes (TM1040_0441, SPO0743, MED193_17324, RB2654_06364, Pden_4802)
- paaG (Enoyl-CoA hydratase (EC 4.2.1.17)): 1 of 5 genomes (SPO0739)
- paaJ (Beta-ketoadipyl CoA thiolase (EC 2.3.1.-)): 1 of 5 genomes (Pden_4811)
- paaA (Phenylacetate-CoA oxygenase, PaaA subunit): 1 of 5 genomes (Pden_4810)
- paaB (Phenylacetate-CoA oxygenase, PaaB subunit): 1 of 5 genomes (Pden_4809)
- paaC (Phenylacetate-CoA oxygenase, PaaC subunit): 1 of 5 genomes (Pden_4808)
- paaD (Phenylacetate-CoA oxygenase, PaaD subunit): 1 of 5 genomes (Pden_4807)
- paaE (Probable phenylacetic acid degradation NADH oxidoreductase paaE (EC 1.-.-.-)): 1 of 5 genomes (Pden_4806)
- Pden_4805 (Phenylacetic acid catabolic protein): 1 of 5 genomes (Pden_4805)
- paaZ2 (Aldehyde dehydrogenase (EC 1.2.1.3), PaaZ): 1 of 5 genomes (paaZ2)
- livK (Putative branched-chain amino acid ABC transporter, substrate-binding component): 1 of 5 genomes (Pden_4797)
- livH (Putative branched-chain amino acid ABC transporter, permease component): 1 of 5 genomes (Pden_4796)
- livF (Putative branched-chain amino acid ABC transporter, permease component 2): 1 of 5 genomes (Pden_4795)
- livM1 (utative branched-chain amino acid ABC transporter, ATPase component 1): 1 of 5 genomes (Pden_4794)
- livM2 (utative branched-chain amino acid ABC transporter, ATPase component 2): 1 of 5 genomes (Pden_4793)
- fadB (Enoyl-CoA hydratase (EC 4.2.1.17)): 1 of 5 genomes (Pden_4792)
